Reaction: dodecanoate (MNXM402) + ACP (MNXM740696) = Dodecanoyl-ACP (MNXM726235) + H2O (WATER)
Not balanced or not checked.
Compounds:
- dodecanoate (MNXM402; chebi:18262), C12H23O2, charge -1, SMILES CCCCCCCCCCCC(=O)[O-]
- ACP (MNXM740696; seedM:cpd11493)
- Dodecanoyl-ACP (MNXM726235; seedM:cpd11468)
- H2O (WATER; mnx:WATER), H2O, charge 0, SMILES [H]O[H]

The same reaction in each source database:
- ModelSEED: H2O + Dodecanoyl-ACP = H+ + ddca + ACP

Names: Dodecanoyl-[acyl-carrier-protein] hydrolase; R04014; acyl-acp hydrolase (c12:0); dodecanoyl-[acyl-carrier protein] hydrolase; dodecanoyl-[acyl-carrier-protein] hydrolase; dodecanoyl-acyl-carrier-protein hydrolase; dodecyl-acyl-carrier protein hydrolase; fatty-acyl-ACP hydrolase; fatty-acyl-ACP hydrolase (n-C12:0); lauryl-acyl-carrier-protein hydrolase; R_FA120ACPHi; 3.1.2.21-RXN.n; oleoyl-[acyl-carrier-protein] hydrolase
EC numbers: 3.1.2.14 (oleoyl-[acyl-carrier-protein] hydrolase); 3.1.2.21 (dodecanoyl-[acyl-carrier-protein] hydrolase)
Source identifiers: ModelSEED rxn06556, ModelSEED rxn34720, ModelSEED rxn37968
MetaNetX MNXR148506
